Reaction: NAD+ + 3alpha,7alpha,12alpha,24-Tetrahydroxy-5beta-cholestanoyl-CoA <-> NADH + H+ + 3alpha,7alpha,12alpha-Trihydroxy-5beta-24-oxocholestanoyl-CoA (SABIO-RK)
Pathways: Metabolic pathways; Primary bile acid biosynthesis
KEGG Reaction: R04812